Receptor: Gpc5
Organism: Mus musculus
Protein name: Glypican-5

Ligands in cell-cell communication lists:
1. Shh (Sonic hedgehog protein): listed by Baccin 2020, Cain 2020, ConnectomeDB2025, LIANA mouse consensus, OmniPath ligrecextra, Skelly 2018; inferred from the human pair; secreted ligand; curators' verdict: not expressed; PMID 21339334
2. Lrrtm4 (Leucine-rich repeat transmembrane neuronal protein 4): listed by ConnectomeDB2025; inferred from the human pair; PMID 23911103
3. Wnt3a (Protein Wnt-3a): listed by ConnectomeDB2025; inferred from the human pair; PMID 27157618